Organism: Corynebacterium efficiens (strain DSM 44549 / YS-314 / AJ 12310 / JCM 11189 / NBRC 100395)

Sub-pathway: (S)-malate from isocitrate
Step 1 of 2: Isocitrate lyase, gene aceA (CE2232), UniProt Q8RQN6, EC 4.1.3.1
  D-threo-isocitrate = glyoxylate + succinate [RHEA:13245]
  Cofactors: Mg(2+)
  Evidence for the pathway: by similarity
Step 2 of 2: Malate synthase G, gene glcB (CE2231), UniProt Q8FNB3, EC 2.3.3.9
  glyoxylate + acetyl-CoA + H2O = (S)-malate + CoA + H(+) [RHEA:18181]
  Cofactors: Mg(2+)
  Location: Cytoplasm
  Function: Involved in the glycolate utilization. Catalyzes the condensation and subsequent hydrolysis of acetyl-coenzyme A (acetyl-CoA) and glyoxylate to form malate and CoA.
  Evidence for the pathway: by sequence model

Pathway: glyoxylate cycle (carbohydrate metabolism) in Corynebacterium efficiens (strain DSM 44549 / YS-314 / AJ 12310 / JCM 11189 / NBRC 100395).
